Operon: yopM to yopR operon
Species: Bacillus subtilis 168
Database: SubtiWiki

Genes in order:
1. yopM (BSU_20840): unknown
2. yopN (BSU_20830): unknown
3. yopO (BSU_20820): unknown
4. yopP (BSU_20810): unknown
5. yopQ (BSU_20800): unknown
6. yopR
